Receptor: Lingo2
Organism: Mus musculus
Protein name: Leucine-rich repeat and immunoglobulin-like domain-containing nogo receptor-interacting protein 2

Ligands in cell-cell communication lists:
Tff3 (Trefoil factor 3): listed by ConnectomeDB2025; PMID 31562318